Cholesterol biosynthesis from lanosterol (Human)
Organism: Homo sapiens
Type: Gene Ontology causal activity model

Activities:
1. sterol 14-demethylase activity, enabled by CYP51A1 [PMID 20149798]
   lanosterol => 4,4-dimethyl-5alpha-cholesta-8,14,24-trien-3beta-ol [PMID 20149798]
   occurs in: endoplasmic reticulum membrane
   part of: cholesterol biosynthetic process

2. Delta14-sterol reductase activity, enabled by TM7SF2 [PMID 16784888]
   4,4-dimethyl-5alpha-cholesta-8,14,24-trien-3beta-ol => 14-demethyllanosterol [PMID 16784888]
   occurs in: endoplasmic reticulum membrane [PMID 9878250]
   part of: cholesterol biosynthetic process [PMID 16784888]

3. C-4 methylsterol oxidase activity, enabled by MSMO1 [GO_REF:0000033]
   14-demethyllanosterol => 4beta-methylzymosterol-4alpha-carboxylate [GO_REF:0000033]
   occurs in: endoplasmic reticulum membrane [GO_REF:0000033]
   part of: cholesterol biosynthetic process [GO_REF:0000041]

4. 3-beta-hydroxy-Delta5-steroid dehydrogenase (NAD+) activity, enabled by NSDHL [PMID 10710235]
   4beta-methylzymosterol-4alpha-carboxylate => 3-dehydro-4alpha-methylzymosterol [PMID 10710235]
   occurs in: endoplasmic reticulum membrane [PMID 10710235]
   part of: cholesterol biosynthetic process [PMID 10710235]

5. 3-beta-hydroxysteroid 3-dehydrogenase (NADP+) activity, enabled by HSD17B7 [PMID 12829805]
   3-dehydro-4alpha-methylzymosterol => 4alpha-methylzymosterol [PMID 12829805]
   occurs in: endoplasmic reticulum membrane [PMID 12829805]
   part of: cholesterol biosynthetic process [PMID 12829805]

6. C-4 methylsterol oxidase activity, enabled by MSMO1 [GO_REF:0000033]
   4alpha-methylzymosterol => 4alpha-carboxyzymosterol(1-) [GO_REF:0000033]
   occurs in: endoplasmic reticulum membrane [GO_REF:0000033]
   part of: cholesterol biosynthetic process [GO_REF:0000041]

7. 3-beta-hydroxy-Delta5-steroid dehydrogenase (NAD+) activity, enabled by NSDHL [PMID 10710235]
   4alpha-carboxyzymosterol(1-) => zymosterone [PMID 10710235]
   occurs in: endoplasmic reticulum membrane [PMID 10710235]
   part of: cholesterol biosynthetic process [PMID 10710235]

8. 3-beta-hydroxysteroid 3-dehydrogenase (NADP+) activity, enabled by HSD17B7 [PMID 12829805]
   zymosterone => zymosterol [PMID 12829805]
   occurs in: endoplasmic reticulum membrane [PMID 12829805]
   part of: cholesterol biosynthetic process [PMID 12829805]

9. C-8 sterol isomerase activity, enabled by EBP [GO_REF:0000033]
   zymosterol => 5alpha-cholesta-7,24-dien-3beta-ol [GO_REF:0000033]
   occurs in: endoplasmic reticulum membrane [PMID 10406945]
   part of: cholesterol biosynthetic process [PMID 9894009]

10. delta7-sterol 5(6)-desaturase activity, enabled by SC5D [PMID 10786622]
   5alpha-cholesta-7,24-dien-3beta-ol => 7-dehydrodesmosterol [PMID 10786622]
   occurs in: endoplasmic reticulum membrane [PMID 10786622]
   part of: cholesterol biosynthetic process [PMID 10786622]

11. 7-dehydrocholesterol reductase activity, enabled by DHCR7 [PMID 38297129]
   7-dehydrodesmosterol => desmosterol [PMID 38297129]
   occurs in: endoplasmic reticulum membrane [GO_REF:0000033]
   part of: cholesterol biosynthetic process [PMID 9465114]

12. Delta24(24-1) sterol reductase activity, enabled by DHCR24 [PMID 11519011]
   desmosterol => cholesterol [PMID 11519011]
   occurs in: endoplasmic reticulum membrane [PMID 11007892]
   part of: cholesterol biosynthetic process [PMID 11519011]

Gene products: CYP51A1, DHCR24, DHCR7, EBP, HSD17B7, MSMO1, NSDHL, SC5D, TM7SF2